Curated chemical-gene interactions, Comparative Toxicogenomics Database
Organism: Rattus norvegicus

The compound binds to protein:
- Afp (PMID 23013281)

Interactions in context:
- [the compound co-treated with Flutamide] results in increased expression of CYP17A1 mRNA (PMID 32738380)
- the compound inhibits the reaction [16 alpha-iodoestradiol binds to ESR2 protein] (PMID 9048584)

Compound: Dienestrol (MeSH D004028)
